Efna4
Organism: Mus musculus
Protein name: Ephrin-A4

Receptors in cell-cell communication lists:
- Epha2 (Ephrin type-A receptor 2): listed by Baccin 2020, Cain 2020, CellChatDB v2, CellTalkDB, ConnectomeDB2025, Ding 2016, LIANA mouse consensus, NicheNet v1, OmniPath ligrecextra, Skelly 2018; EPHA signalling; cell-cell contact; inferred from the human pair; stimulation; membrane ligand; curators' verdict: not expressed; PMID 15114347, 11114742, 10607706, 15777695, 22568954, 34484860, 9330863, 8755474, 24003208, 9576626, 23331499
- Epha4 (Ephrin type-A receptor 4): listed by Baccin 2020, Cain 2020, CellChatDB v2, CellTalkDB, ConnectomeDB2025, Ding 2016, LIANA mouse consensus, NicheNet v1, OmniPath ligrecextra, Skelly 2018; EPHA signalling; cell-cell contact; stimulation; membrane ligand; curators' verdict: not expressed; PMID 15114347, 11114742, 10366629, 22568954, 24003208, 19836338, 23331499, 9267020, 33961781
- Epha5 (Ephrin type-A receptor 5): listed by Baccin 2020, Cain 2020, CellChatDB v2, CellTalkDB, ConnectomeDB2025, Ding 2016, LIANA mouse consensus, NicheNet v1, Skelly 2018, Yuzwa 2016; EPHA signalling; cell-cell contact; membrane ligand; curators' verdict: not expressed; PMID 15114347, 11114742, 22568954, 8755474, 9330863, 10607706
- Epha7 (Ephrin type-A receptor 7): listed by Baccin 2020, Cain 2020, CellChatDB v2, CellTalkDB, ConnectomeDB2025, LIANA mouse consensus, NicheNet v1, OmniPath ligrecextra, Skelly 2018; EPHA signalling; cell-cell contact; stimulation; membrane ligand; curators' verdict: not expressed; PMID 15114347, 11114742, 22568954, 8755474, 24003208, 23331499, 9576626
- Epha8 (Ephrin type-A receptor 8): listed by Baccin 2020, Cain 2020, CellChatDB v2, CellTalkDB, ConnectomeDB2025, LIANA mouse consensus, NicheNet v1, OmniPath ligrecextra, Skelly 2018; EPHA signalling; cell-cell contact; stimulation; membrane ligand; curators' verdict: not expressed; PMID 15114347, 10515610, 11114742, 22568954, 24003208, 23331499, 9576626
- Epha1 (Ephrin type-A receptor 1): listed by Cain 2020, CellChatDB v2, CellTalkDB, ConnectomeDB2025, LIANA mouse consensus, NicheNet v1, OmniPath ligrecextra, Skelly 2018; EPHA signalling; cell-cell contact; inferred from the human pair; PMID 15114347, 11114742, 22568954, 24003208, 28589441
- Epha3 (Ephrin type-A receptor 3): listed by Baccin 2020, Cain 2020, CellChatDB v2, CellTalkDB, ConnectomeDB2025, LIANA mouse consensus, NicheNet v1, Skelly 2018; EPHA signalling; cell-cell contact; membrane ligand; curators' verdict: not expressed; PMID 15114347, 11114742, 22568954, 8755474
- Epha6 (Ephrin type-A receptor 6): listed by Baccin 2020, Cain 2020, CellTalkDB, ConnectomeDB2025, LIANA mouse consensus, NicheNet v1, Skelly 2018; membrane ligand; curators' verdict: not expressed; PMID 11114742, 22568954, 8755474
- Epha10 (Ephrin type-A receptor 10): listed by CellTalkDB, ConnectomeDB2025, LIANA mouse consensus; inferred from the human pair; PMID 11114742, 15777695, 33436772
- Ephb1 (Ephrin type-B receptor 1): listed by ConnectomeDB2025, NicheNet v1; inferred from the human pair; predicted; PMID 22568954
- Ephb2 (Ephrin type-B receptor 2): listed by ConnectomeDB2025, NicheNet v1; predicted; PMID 22568954
- Ephb3 (Ephrin type-B receptor 3): listed by ConnectomeDB2025, NicheNet v1; predicted; PMID 22568954
- Ephb4 (Ephrin type-B receptor 4): listed by ConnectomeDB2025, NicheNet v1; predicted; PMID 22568954
- Ephb6 (Ephrin type-B receptor 6): listed by ConnectomeDB2025, NicheNet v1; predicted; PMID 22568954
- A0A338P6A7: listed by OmniPath ligrecextra; stimulation; PMID 15114347, 24003208, 28589441, 8755474, 22568954, 11114742, 23331499, 9195962, 9576626
- E9PUQ0: listed by OmniPath ligrecextra; stimulation; PMID 15114347, 24003208, 8755474, 10607706, 22568954, 11114742, 9330863, 23331499, 9576626
- Tgfbr1 (TGF-beta receptor type-1): listed by NicheNet v1; predicted